Regulator: GLMN (glomulin)
Species: Homo sapiens
Database: CollecTRI2
Regulator class: candidate transcription cofactor
Content: signed links from curated resources and from text mining of abstracts (ExTRI2); counts in brackets are statements of an increase or a decrease

Activated targets (3):
- FBXW7 (F-box and WD repeat domain containing 7): ExTRI2; PMID 22405651
- IL2 (interleukin 2): ExTRI2 (2 up, 0 down); PMID 12604780
- RPS6KB1 (ribosomal protein S6 kinase B1): ExTRI2 (2 up, 0 down); PMID 11571281

Repressed targets (1):
- MYC (MYC proto-oncogene, bHLH transcription factor): ExTRI2; PMID 22405651

Targets with no sign in the literature, given a positive sign by the database's default rules (2):
- MET (MET proto-oncogene, receptor tyrosine kinase): ExTRI2; PMID 11571281
- MXI1 (MAX interactor 1, dimerization protein): ExTRI2; PMID 12604780
